Imam2011_RhodobacterSphaeroides_MetabolicNetwork (BioModels MODEL1106220000): Glutathione metabolism
Organism: Cereibacter sphaeroides
5 reactions and 6 genes.

reaction | equation | compartment | EC | gene rule | PMID
RXN0355: Gamma-glutamyltransferase | Glutathione + H2O ⇌ Cys-Gly + L-Glutamate | cytosol | - | RSP_3272 or RSP_1499 | -
RXN0356: putative glutathione synthetase | ATP + L-Glutamate + L-Cysteine ⇌ ADP + Orthophosphate + gamma-L-Glutamyl-L-cysteine + H | cytosol | - | RSP_1005 | -
RXN0357: glutathione synthetase | ATP + gamma-L-Glutamyl-L-cysteine + Glycine ⇌ ADP + Orthophosphate + Glutathione + H | cytosol | - | RSP_1815 | -
RXN0359: NADPH-glutathione reductase | 2 Glutathione + NADP ⇌ Glutathionedisulfide + NADPH + H | cytosol | - | RSP_0358 | -
RXN0360: putative glutathione peroxidase | H2O2 + 2 Glutathione → Glutathionedisulfide + 2 H2O | cytosol | - | RSP_2389 | -

Genes: RSP_3272, RSP_1499, RSP_1005, RSP_1815, RSP_0358, RSP_2389